MNXR130732: HIV-1 retropepsin

Reaction: Lys-Ile-Val-Lys-Cys-Phe + Ala-Cys-Gly-Lys = Lys-Ile-Val-Lys-Cys-Phe-Ala-Cys-Gly-Lys + H2O
Not balanced or not checked.
Compounds:
- Lys-Ile-Val-Lys-Cys-Phe (MNXM162852; sabiorkM:26868)
- Ala-Cys-Gly-Lys (MNXM166912; sabiorkM:26877), C14H27N5O5S, charge 0, SMILES CC(N)C(O)=NC(CS)C(O)=NCC(O)=NC(CCCCN)C(=O)O
- Lys-Ile-Val-Lys-Cys-Phe-Ala-Cys-Gly-Lys (MNXM168248; sabiorkM:26878)
- H2O (WATER; mnx:WATER), H2O, charge 0, SMILES [H]O[H]
EC numbers: 3.4.23.16 (HIV-1 retropepsin)

The same reaction in each source database:
- SABIO-RK 11718: H2O + Lys-Ile-Val-Lys-Cys-Phe-Ala-Cys-Gly-Lys = Lys-Ile-Val-Lys-Cys-Phe + Ala-Cys-Gly-Lys
